MNXR161277: Phospholipid: diacylglycerol acyltransferase (16:1(9Z)/20:5(5Z,8Z,11Z,14Z,17Z)/18:3(6Z,9Z,12Z))

Reaction: 1,2-Diacyl-sn-glycerol(16:1(9Z)/20:5(5Z,8Z,11Z,14Z,17Z)) + Phosphatidylcholine(16:0/18:3(6Z,9Z,12Z)) = 1-16:0-2-lysophosphatidylcholine + Triacylglycerol (16:1(9Z)/20:5(5Z,8Z,11Z,14Z,17Z)/18:3(6Z,9Z,12Z))
Not balanced or not checked.
Compounds:
- 1,2-Diacyl-sn-glycerol(16:1(9Z)/20:5(5Z,8Z,11Z,14Z,17Z)) (MNXM1091529; biggM:12dgr1619Z205n3)
- Phosphatidylcholine(16:0/18:3(6Z,9Z,12Z)) (MNXM1093724; biggM:pc160183n6)
- 1-16:0-2-lysophosphatidylcholine (MNXM1091649; biggM:1agpc160)
- Triacylglycerol (16:1(9Z)/20:5(5Z,8Z,11Z,14Z,17Z)/18:3(6Z,9Z,12Z)) (MNXM1094208; biggM:tag1619Z205n3183n6)

The same reaction in each source database:
- BiGG PLDAGAT_HDE_EPA_GLNA_PC_2_c (Phospholipid: diacylglycerol acyltransferase (16:1(9Z)/20:5(5Z,8Z,11Z,14Z,17Z)/18:3(6Z,9Z,12Z))): 1-16:0-2-lysophosphatidylcholine + Triacylglycerol (16:1(9Z)/20:5(5Z,8Z,11Z,14Z,17Z)/18:3(6Z,9Z,12Z)) = 1,2-Diacyl-sn-glycerol(16:1(9Z)/20:5(5Z,8Z,11Z,14Z,17Z)) + Phosphatidylcholine(16:0/18:3(6Z,9Z,12Z))
